Candidate Homo sapiens genes, from OCR of the figure and alias matching: IFNG, CCN1, CCL20

Caption: JNK modulates keratinocyte production of inflammatory cytokine/chemokines and recruitment of immune cells in psoriasis. Tissue damage signals (e.g., DAMPs, CCN1) activate the JNK signaling pathway in keratinocytes (KC), resulting in increased expression and release of inflammatory chemokines (e.g., CCL20, and hβD-2) and cytokines (e.g., IL-6, IL-8 IL-23, IFNγ, and TNFα). These molecules not only propagate inflammatory signals in keratinocytes, but also stimulate recruitment and activation of Th1/Th17 immune cells, which produce additional cytokines (e.g., IL-17, IL-22, and hβD-2), leading to propagated dysregulation of keratinocyte proliferation and differentiation and consequently development of psoriasis.
Paper: The JNK Signaling Pathway in Inflammatory Skin Disorders and Cancer . Manel B. Hammouda, et al. Cells. 2020 Apr;9(4):857. PMC7226813, F3
Pathway figure: JNK modulates keratinocyte production of inflammatory cytokine/chemokines and recruitment of immune cells in psoriasis
